Reaction: CDP-choline + a 1-arachidonoyl-2-acyl-sn-glycerol = CMP + a 1-arachidonoyl-2-acyl-sn-glycero-3-phosphocholine
Not balanced or not checked.
Compounds:
- CDP-choline (MNXM1103046; chebi:58779), C14H25N4O11P2, charge -1, SMILES C[N+](C)(C)CCOP(=O)([O-])OP(=O)([O-])OC[C@H]1O[C@@H](N2C=CC(N)=NC2=O)[C@H](O)[C@@H]1O
- a 1-arachidonoyl-2-acyl-sn-glycerol (MNXM743724; metacycM:1-Arachidonoyl-2-Acyl-Glycerols), C24H37O5*, charge 0, SMILES [*]C(=O)O[C@@H](CO)COC(=O)CCC/C=C\C/C=C\C/C=C\C/C=C\CCCCC
- CMP (MNXM1103302; chebi:60377), C9H12N3O8P, charge -2, SMILES NC1=NC(=O)N([C@@H]2O[C@H](COP(=O)([O-])[O-])[C@@H](O)[C@H]2O)C=C1
- a 1-arachidonoyl-2-acyl-sn-glycero-3-phosphocholine (MNXM743728; metacycM:1-arachidonoyl-PC), C29H49NO8P*, charge 0, SMILES [*]C(=O)O[C@H](COC(=O)CCC/C=C\C/C=C\C/C=C\C/C=C\CCCCC)COP(=O)([O-])OCC[N+](C)(C)C

The same reaction in each source database:
- MetaCyc: a 1-arachidonoyl-2-acyl-sn-glycerol + CDP-choline => a 1-arachidonoyl-2-acyl-sn-glycero-3-phosphocholine + CMP + H+

Names: diacylglycerol cholinephosphotransferase
EC numbers: 2.7.8.2 (diacylglycerol cholinephosphotransferase)
Source identifiers: MetaCyc RXN-20511
MetaNetX MNXR164867
